indole:oxygen 2,3-oxidoreductase (decyclizing)
KEGG reaction R02338

## Equation
Indole + Oxygen <=> 2-Formylaminobenzaldehyde

## Compounds
* Oxygen (C00007, O2)
* Indole (C00463, C8H7N)
* 2-Formylaminobenzaldehyde (C03574, C8H7NO2)

## Substrate-product pairs
* Indole / 2-Formylaminobenzaldehyde (RC00699)

## Pathways
* Tryptophan metabolism (map00380)

## Enzymes
* indole 2,3-dioxygenase (EC 1.13.11.17)

## Cross-references
* RHEA: 11215
